Olfr1475 (MGI:MGI:3031309)
Organism: Mus musculus
Type: Gene Ontology causal activity model

Annotated activities:
- Or5b119 acts causally upstream of or within sensory perception of smell [PMID 14611657]
- Or5b119 acts causally upstream of or within G protein-coupled receptor signaling pathway [PMID 14611657]
- Or5b119 has olfactory receptor activity [PMID 14611657]
Other statements:
- Or5b119 (located in membrane) [PMID 14611657]